chd3 (ZFIN:ZDB-GENE-121031-4)
Organism: Danio rerio
Type: Gene Ontology causal activity model

Annotated activities:
- chd3 acts causally upstream of or within developmental growth [mutant phenotype: PMID 25533962]
- chd3 acts causally upstream of or within central nervous system development [mutant phenotype: PMID 25533962]